MNXR153431: 3-hydroxyacyl-CoA dehydratase (3-hydroxyhexanoyl-CoA)

Reaction: (2E)-hexenoyl-CoA + H2O = (3S)-hydroxyhexanoyl-CoA
Mass and charge balanced.
Compounds:
- (2E)-hexenoyl-CoA (MNXM1104717; chebi:62077), C27H40N7O17P3S, charge -4, SMILES CCC/C=C/C(=O)SCCNC(=O)CCNC(=O)[C@H](O)C(C)(C)COP(=O)([O-])OP(=O)([O-])OC[C@H]1O[C@@H](N2C=NC3=C2N=CN=C3N)[C@H](O)[C@@H]1OP(=O)([O-])[O-]
- H2O (WATER; mnx:WATER), H2O, charge 0, SMILES [H]O[H]
- (3S)-hydroxyhexanoyl-CoA (MNXM1104721; chebi:62075), C27H42N7O18P3S, charge -4, SMILES CCC[C@H](O)CC(=O)SCCNC(=O)CCNC(=O)[C@H](O)C(C)(C)COP(=O)([O-])OP(=O)([O-])OC[C@H]1O[C@@H](N2C=NC3=C2N=CN=C3N)[C@H](O)[C@@H]1OP(=O)([O-])[O-]
EC numbers: 4.2.1.-; 4.2.1.17 (enoyl-CoA hydratase); 4.2.1.74 (medium-chain-enoyl-CoA hydratase)

The same reaction in each source database:
- BiGG ECOAH2 (3-hydroxyacyl-CoA dehydratase (3-hydroxyhexanoyl-CoA)): H2O H2O + Trans-Hex-2-enoyl-CoA = (S)-3-Hydroxyhexanoyl-CoA
- BiGG ECOAH2_1 ((S)-Hydroxyhexanoyl-CoA hydro-lyase): (S)-3-Hydroxyhexanoyl-CoA = H2O H2O + Trans-Hex-2-enoyl-CoA
- BiGG ECOAH2m (Enoyl-CoA hydratase (C6:0)): H2O H2O + Trans-Hex-2-enoyl-CoA = (S)-3-Hydroxyhexanoyl-CoA
- BiGG HMR_3099 (Enoyl Coenzyme A Hydratase): 3S-Hydroxy-Hexanoyl Coenzyme A = H2O H2O + Trans-Hex-2-enoyl-CoA
- BiGG r0734 ((S)-Hydroxyhexanoyl Coenzyme A Hydro-Lyase): 3S-Hydroxy-Hexanoyl Coenzyme A = H2O H2O + Trans-Hex-2-enoyl-CoA
- KEGG R04749 ((S)-hydroxyhexanoyl-CoA hydro-lyase): (S)-Hydroxyhexanoyl-CoA <=> trans-Hex-2-enoyl-CoA + H2O
- MetaCyc RXN-12567: (S)-3-hydroxyhexanoyl-CoA <=> (2E)-hex-2-enoyl-CoA + H2O
- Rhea 30547: (3S)-hydroxyhexanoyl-CoA = (2E)-hexenoyl-CoA + H2O
- SABIO-RK 4405: (S)-3-Hydroxyhexanoyl-CoA = H2O + trans-Hex-2-enoyl-CoA
- ModelSEED rxn03250 ((S)-Hydroxyhexanoyl-CoA hydro-lyase; 3-hydroxyacyl-CoA dehydratase (3-hydroxyhexanoyl-CoA); Enoyl_CoA_hydratase_2; R04749; enoyl-CoA hydratase (C6:0); enoyl-CoA hydratase/isomerase family protein; enoyl-coa hydratase (c6:0)): (S)-Hydroxyhexanoyl-CoA = H2O + (2E)-Hexenoyl-CoA
- ModelSEED rxn19666 (enoyl-CoA hydratase/isomerase family protein; (S)-Hydroxyhexanoyl-CoA hydro-lyase; 3-hydroxyacyl-CoA dehydratase (3-hydroxyhexanoyl-CoA); Enoyl_CoA_hydratase_2; R_R04749_x; enoyl-CoA hydratase (C6:0); enoyl-coa hydratase (c6:0)): (S)-Hydroxyhexanoyl-CoA = H2O + (2E)-Hexenoyl-CoA
- ModelSEED rxn34728 (enoyl-CoA hydratase (C6:0); (S)-Hydroxyhexanoyl-CoA hydro-lyase; 3-hydroxyacyl-CoA dehydratase (3-hydroxyhexanoyl-CoA); Enoyl_CoA_hydratase_2; R_ECOAH2m; enoyl-CoA hydratase/isomerase family protein; enoyl-coa hydratase (c6:0)): (S)-Hydroxyhexanoyl-CoA = H2O + (2E)-Hexenoyl-CoA
- VMH ECOAH2: (S)-3-Hydroxyhexanoyl-CoA => Water + trans-Hex-2-enoyl-CoA
- VMH HMR_3099: Water + trans-Hex-2-enoyl-CoA => (S)-Hydroxyhexanoyl-CoA
- VMH r0734: Water + trans-Hex-2-enoyl-CoA => (S)-Hydroxyhexanoyl-CoA
